# formyltetrahydrofolate deformylase
KEGG ortholog K01433
Symbol: purU
EC: 3.5.1.10

Reactions catalysed:
* 10-Formyltetrahydrofolate + H2O <=> Formate + Tetrahydrofolate (R00944)

Pathways:
* Glyoxylate and dicarboxylate metabolism (map00630)
* One carbon pool by folate (map00670)
* Metabolic pathways (map01100)

Functional classification:
* Enzymes > 3. Hydrolases > 3.5  Acting on carbon-nitrogen bonds, other than peptide bonds > 3.5.1  In linear amides > 3.5.1.10  formyltetrahydrofolate deformylase

Genes in model organisms:
* Arabidopsis thaliana (thale cress): AT4G17360, AT5G47435
* Escherichia coli K-12 MG1655: purU
* Bacillus subtilis subsp. subtilis 168: purU
* Oryza sativa japonica (Japanese rice): 4331294
* Mycobacterium tuberculosis H37Rv: purU
* Pseudomonas aeruginosa PAO1: purU1, purU2
* Synechocystis sp. PCC 6803: purU

Cross-references:
* COG: COG0788
* GO: 0008864

References:
* Collakova E et al. Arabidopsis 10-formyl tetrahydrofolate deformylases are essential for photorespiration. Plant Cell 20:1818-32 (2008) doi:10.1105/tpc.108.058701
